nitrite oxidation (MetaCyc pathway; reactions matched in BKMS-react)

1. reduced c-type cytochrome + H+ + nitrate = oxidized c-type cytochrome + nitrite + H2O
   enzyme:  (EC 1.7.2)
   note: The enzyme, found in nitrite oxidizeing bacteria, operate in the reverse direction.; natural substrates, generic, protein
   ids: MetaCyc R247-RXN
Gene names in square brackets are Swiss-Prot proteins with that EC number.